Reaction: N-terminal L-methionyl-L-alanine residue (MNXM163482) + H2O (WATER) = an N-terminal L-alanyl-[protein] (MNXM164549) + L-methionine (MNXM738804)
Not balanced or not checked.
Compounds:
- N-terminal L-methionyl-L-alanine residue (MNXM163482; chebi:133398), C8H16N2O2S*, charge 1, SMILES [*]C(=O)[C@H](C)NC(=O)[C@@H]([NH3+])CCSC
- H2O (WATER; mnx:WATER), H2O, charge 0, SMILES [H]O[H]
- an N-terminal L-alanyl-[protein] (MNXM164549; metacycM:N-terminal-L-alanine), C3H7NO*, charge 1, SMILES [*]C(=O)[C@H](C)[NH3+]
- L-methionine (MNXM738804; chebi:57844), C5H11NO2S, charge 0, SMILES CSCC[C@H]([NH3+])C(=O)[O-]

The same reaction in each source database:
- MetaCyc: an N-terminal-L-methionyl-L-alanyl-[protein] + H2O => an N-terminal L-alanyl-[protein] + L-methionine

Names: methionyl aminopeptidase
EC numbers: 3.4.11.18 (methionyl aminopeptidase)
Source identifiers: MetaCyc RXN-17873
MetaNetX MNXR121225
